Ligand: betacellulin
Type: peptide

Targets:
- epidermal growth factor receptor [EGFR] (binding, non-selective; pKi 8.4; human; PMID 36505413)
- erb-b2 receptor tyrosine kinase 4 [ERBB4] (non-selective; pIC50 8.4; human; BTCα; PMID 10214951)